# 8b
Type: protein
Organism: Severe acute respiratory syndrome-related coronavirus
Identifier: Q80H93
Protein name: ORF8b protein

Targets:
1. 8b (ORF8b protein, Severe acute respiratory syndrome-related coronavirus) up-regulates the activity of NLRP3 inflammasome (complex) by binding. PMID 31231549
2. 8b (ORF8b protein, Severe acute respiratory syndrome-related coronavirus) down-regulates the activity of IRF3 by binding. PMID 29294448